POLR2J (Homo sapiens): relations recorded in Comparative Toxicogenomics Database

POLR2J is affected by 17beta-estradiol [PMID 17404688]; Lactic Acid [PMID 30851411]; atrazine [PMID 22378314]; bisphenol A [PMID 29275510, 33221593]; cobalt dichloride [PMID 19376846]; copper(II) sulfate [PMID 19549813]; doxorubicin [PMID 29803840]; pinosylvin [PMID 23333577]; potassium dichromate [PMID 23718831]; progesterone [PMID 17404688]; tamoxifen [PMID 15849065]; tert-butyl hydroperoxide [PMID 15336504]; valproic acid [PMID 23179753].